Enzyme: PCL1
Species: Saccharomyces cerevisiae
Database: iPTMnet
Note: the organism is that of the substrates

Substrates (phosphorylation sites) (4):
- GCN4 (amino acid starvation-responsive transcription factor GCN4): T105 (PhosphoGRID); T165 (PhosphoGRID); PMID 11331604, 12101234, 10712509
- LCB4 (sphinganine kinase LCB4): S451 (PhosphoGRID); PMID 15598647, 17330950, 19684113, 19779198, 20702584
- SHS1 (septin SHS1): S259 (PhosphoGRID); S350 (PhosphoGRID); S355 (PhosphoGRID); S359 (PhosphoGRID); S374 (PhosphoGRID); S416 (PhosphoGRID); S441 (PhosphoGRID); S447 (PhosphoGRID); S460 (PhosphoGRID); S519 (PhosphoGRID); S520 (PhosphoGRID); S521 (PhosphoGRID); S522 (PhosphoGRID); S525 (PhosphoGRID); S529 (PhosphoGRID); S545 (PhosphoGRID); S63 (PhosphoGRID); T351 (PhosphoGRID); T369 (PhosphoGRID); T386 (PhosphoGRID); T454 (PhosphoGRID); T462 (PhosphoGRID); T530 (PhosphoGRID); T541 (PhosphoGRID); T6 (PhosphoGRID); PMID 18431499, 19779198, 18407956, 17563356, 20702584, 19684113, 21177495, 15665377, 17330950, 19795423, 19823750, 21126336
- SIC1 (cyclin-dependent protein serine/threonine kinase inhibiting protein SIC1): S76 (PhosphoGRID); T33 (PhosphoGRID); T5 (PhosphoGRID); PMID 11734846, 20399186, 9334303, 9725902, 9346239
